Pathway figure: Different signalling complexes and subcellular compartmentalisation can generate diverse cellular responses
Paper: Conferring specificity on the ubiquitous Raf/MEK signalling pathway. E O'Neill, et al. Br J Cancer. 2004 Jan 26;90(2):283-288. PMC2409554, Figure 2

Caption: Different signalling complexes and subcellular compartmentalisation can generate diverse cellular responses. See text for details.
